Relations of Homo sapiens LINC02533 in Comparative Toxicogenomics Database, through Pathway Commons

LINC02533 is affected by aflatoxin B1 [PMID 30157460]; cadmium atom [PMID 33559965].